Automatic matches of the figure's words to Homo sapiens gene names (unchecked): CIB2, RAD52, RAD50, RAD51

Caption: Postsenescence survival in telomerase-deficient (tlc1Δ) budding yeast cells is controlled by three distinct Rad52-based homologous recombination pathways. When both the Rad50 pathway (which amplifies the telomeric TG1-3 sequences) and the Rad51 pathway (which amplifies the subtelomeric Y′ sequences) have been genetically inactivated, there remains a third pathway, operating with a much lower efficiency than the other two, which exclusively amplifies the TG1-3 sequences. The lower number of survivors in tlc1Δ clb2Δ rad51Δ cells than in tlc1Δ rad50Δ rad51Δ cells suggests that Clb2 controls both the Rad50 pathway and the third, unknown (X) pathway. The fact that there are still survivors in tlc1Δ clb2Δ rad51Δ cells but none in tlc1Δ rad52Δ cells suggests that another component, Y (unknown), controls pathway X. On the other hand, it is also clear that the Rad50 pathway is more sensitive than the Rad51 pathway to the absence of Clb2, as indicated, for instance, by the absence of survivors in the tlc1Δ clb2Δ rad51Δ strain grown in liquid cultures under standard conditions (Fig. ) or on plates (Fig. ). However, the Rad51 pathway, although not absolutely requiring Clb2 for telomeric recombination (tlc1Δ clb2Δ rad50Δ cells can generate survivors under standard conditions [Fig. and ]), functioned less efficiently in the absence of Clb2 (Fig. and ). The DNA damage checkpoint, which is activated in response to telomerase loss (see references in the text), represents a possible link with Cdc28/Clb2.
Paper: Mitotic Cyclins Regulate Telomeric Recombination in Telomerase-Deficient Yeast Cells. Nathalie Grandin, et al. Mol Cell Biol. 2003 Dec;23(24):9162-9177. PMC309687, F10
Pathway figure: Postsenescence survival in telomerase-deficient (tlc1Δ) budding yeast cells is controlled by three distinct Rad52-based homologous recombination pathways
